MNXR147119: dolichyl-phosphate phosphohydrolase

Reaction: dolichyl phosphate (MNXM1107957) + H2O (WATER) = C80 dolichol (MNXM737448) + phosphate (MNXM9)
Not balanced or not checked.
Compounds:
- dolichyl phosphate (MNXM1107957; chebi:16214), C25H45O4P, charge 0, SMILES CC(C)=CCC/C(C)=C/CC/C(C)=C/CC/C(C)=C\CCC(C)CCOP(=O)(O)O
- H2O (WATER; mnx:WATER), H2O, charge 0, SMILES [H]O[H]
- C80 dolichol (MNXM737448; metacycM:CPD-17840), C80H132O, charge 0, SMILES CC(C)=CCC/C(C)=C/CC/C(C)=C/CC/C(C)=C\CC/C(C)=C\CC/C(C)=C\CC/C(C)=C\CC/C(C)=C\CC/C(C)=C\CC/C(C)=C\CC/C(C)=C\CC/C(C)=C\CC/C(C)=C\CC/C(C)=C\CC/C(C)=C\CCC(C)CCO
- phosphate (MNXM9; chebi:43474), HO4P, charge -2, SMILES [H]OP(=O)([O-])[O-]
EC numbers: 3.1.3.51 (dolichyl-phosphatase)

The same reaction in each source database:
- ModelSEED rxn05912 (dolichyl-phosphate phosphohydrolase; Dolichyl-phosphate phosphohydrolase; R01003): H2O + Dolichyl phosphate = Phosphate + Dolichol
